# PdxQ3 - Rhizobiales

Organism: Rhizobiales
Source: RegPrecise 3
Regulator type: Transcription factor
Genomes: Bradyrhizobium japonicum USDA 110 (1 genes); Bradyrhizobium sp. BTAi1 (2 genes); Azorhizobium caulinodans ORS 571 (1 genes)
Most common sites: ATTGCACC-(1)-AGAGCAAT-(6)-CTTGCTCC, ATTGCACC-(1)-AGAGCAAT-(6)-ATTGCACC, ATTGCTCC-(1)-AGTGCAAT-(6)-ATTGCGCT

Regulated gene orthologs, most conserved first:
- COG5457 (Uncharacterized conserved small protein): 3 of 3 genomes (bll5859, BBta_6781, AZC_4466)
- PF02567 (Phenazine biosynthesis PhzC/PhzF protein): 1 of 3 genomes (BBta_6782)

Biological process: Pyridoxine/pyridoxal homeostasis
Regulator family: GntR/MocR
